Curated chemical-gene interactions, Comparative Toxicogenomics Database
Organism: Dreissena polymorpha

The compound affects the expression of mRNA:
- RPL10 (PMID 12408591)

Compound: Methylcholanthrene (MeSH D008748)
